# MalR regulon

Organism: Bacteroides fragilis NCTC 9343
Source: RegPrecise 3
Regulator type: Transcription factor
Regulation mode: repressor
Size: 8 genes in 4 operons
Method: comparative genomics reconstruction; positions are relative to the first gene's start codon

Regulated operons:
Operon susC-susD-BF3144-glgB
  Site: TGATGCAATCGTTTGCGGAG at -172 (score 5.6)
  susC (BF3146): TonB-dependent outer membrane transporter of maltooligosaccharides
  susD (BF3145): SusD, outer membrane protein
  BF3144: hypothetical protein
  glgB (BF3143): 1,4-alpha-glucan branching enzyme (EC 2.4.1.18)
Operon susA
  Site: CAATGAAAACGTTTGCATAA at -108 (score 6.1)
  susA (BF3134): Alpha-amylase (Neopullulanase) SusA (EC 3.2.1.135)
Operon malR-malP
  Site: CTCCGCAAACGATTGCATCA at -163 (score 5.6)
  malR (BF3147): Predicted maltose-responsive transcriptional regulator, LacI family
  malP (BF3148): Predicted maltose transporter, GPH family
Operon susB
  Site: TTATGCAAACGTTTTCTGAT at -100 (score 5.7)
  susB (BF1158): Alpha-glucosidase SusB (EC 3.2.1.20)

Biological process: Maltose utilization
Effector: Maltose
Regulator family: LacI
Regulog: MalR - Bacteroidaceae
